Category: Class_D;SCAR
Organism: Homo sapiens
Source: Surfaceome, subclasses

Members (4):
CD68, LAMP1, LAMP2, LAMP3